receptors
Organism: Homo sapiens
Source: GO Intercell, mainclass

Members (581):
- ABCA1, ABCA7, ACKR2, ACKR3, ACKR4, ACVR1B, ACVR2A, ACVRL1, ADA, ADAM10, ADAM15, ADAM17, ADAM9, ADAMTS13, ADCYAP1R1, ADGRA2, ADGRA3, ADGRE1, ADGRF5, ADGRG2, ADGRG6, ADGRV1, ADIPOQ, ADRA2B, AGER, AIMP1, AMELX, AMOT, ANGPTL3, ANO6, ANPEP, ANTXR1, ANTXR2, ANTXRL, ANXA1, ANXA4, ANXA9, APP, AREG, ASGR1, ASGR2, ATP6AP2, AXL, BCAM, BMP10, BMP2, BMPR1A, BMPR2, BTN1A1, BTN2A1
- BTN2A2, BTN2A3P, BTN3A1, BTN3A2, BTN3A3, BTNL10P, BTNL2, BTNL3, BTNL8, BTNL9, C17orf99, C3, CACNG2, CACNG4, CASR, CAV3, CCR1, CCR10, CCR2, CCR3, CCR4, CCR5, CCR6, CCR7, CCR8, CCR9, CCRL2, CD109, CD14, CD19, CD2, CD200R1, CD200R1L, CD207, CD209, CD22, CD226, CD24, CD244, CD27, CD274, CD276, CD28, CD33, CD36, CD38, CD3D, CD3E, CD3G, CD4
- CD40, CD40LG, CD44, CD46, CD47, CD5, CD55, CD59, CD6, CD63, CD69, CD74, CD79A, CD79B, CD80, CD86, CD8A, CD8B, CD8B2, CD93, CDH13, CDH17, CDH2, CDH5, CEACAM1, CFC1, CFC1B, CHRNA1, CHRNA4, CHRNB2, CLEC10A, CLEC12B, CLEC14A, CLEC17A, CLEC1B, CLEC2D, CLEC4A, CLEC4C, CLEC4D, CLEC4E, CLEC4F, CLEC4G, CLEC4M, CLEC6A, CLEC7A, CLU, CNTFR, CNTN2, COLEC10, COLEC11
- CR1, CRIPTO, CRIPTO3, CRLF1, CRLF2, CSF1R, CSF2RA, CSF2RB, CSF3R, CSPG4, CSPG5, CTLA4, CUBN, CX3CL1, CX3CR1, CXCL10, CXCL12, CXCL9, CXCR1, CXCR2, CXCR3, CXCR4, CXCR5, CXCR6, DCBLD2, DCC, DPP4, DUOX1, DUOX2, ECE1, EFNA5, EFNB1, EGFL7, EGFR, EMP2, ENG, ENPP1, EPHA2, EPHA4, EPHA5, EPHB2, EPO, EPOR, ERMAP, F2, F2R, F3, FAS, FASLG, FCER1A
- FCER1G, FCER2, FCGR1A, FCGR1BP, FCGR2A, FCGR2B, FCGR2C, FCGR3A, FCGR3B, FCN1, FCN2, FCN3, FCRL1, FCRL2, FCRL3, FCRL4, FCRL5, FCRL6, FCRLA, FCRLB, FERMT2, FGA, FGB, FGF10, FGF22, FGF8, FGFBP1, FGFR2, FGFR3, FGG, FLT3LG, FOLH1, FOLR1, FOLR2, FOLR3, FSHR, FURIN, FZD1, FZD10, FZD3, FZD4, FZD5, FZD6, FZD9, GABRB3, GFRA1, GFRA2, GFRA3, GFRA4, GFRAL
- GHR, GHRHR, GHSR, GLRA1, GP1BA, GP6, GPC1, GPC2, GPC3, GPC4, GPC5, GPC6, GPR37, GPRC5B, GPRC6A, GREM1, GRIA1, GRIA2, GRIN1, GRIN2A, GRIN2B, HAVCR2, HBEGF, HFE, HHIP, HHLA2, HJV, HLA-A, HLA-C, HLA-DPA1, HLA-DPB1, HLA-DRA, HLA-DRB1, HLA-E, HLA-G, HMGB1, HRG, HSP90AB1, HSPA5, HTR3B, HYAL2, ICAM1, ICOSLG, IDE, IGF2R, IGHM, IL11RA, IL12B, IL12RB1, IL12RB2
- IL13, IL13RA1, IL13RA2, IL15RA, IL17A, IL17RB, IL17RC, IL18R1, IL18RAP, IL1R1, IL1R2, IL1RAP, IL1RAPL1, IL1RAPL2, IL1RL1, IL1RL2, IL21R, IL23R, IL27, IL2RA, IL2RB, IL2RG, IL31RA, IL3RA, IL4R, IL5RA, IL6R, IL6ST, IL7R, IL9R, INSR, INTU, IRAK1, IRAK4, ITGA1, ITGA10, ITGA11, ITGA2, ITGA2B, ITGA3, ITGA4, ITGA5, ITGA6, ITGA7, ITGA8, ITGA9, ITGAD, ITGAE, ITGAL, ITGAM
- ITGAV, ITGAX, ITGB1, ITGB2, ITGB3, ITGB4, ITGB5, ITGB6, ITGB7, ITGB8, ITGBL1, IZUMO1R, KCNA5, KCNB1, KDR, KISS1R, KIT, KLRB1, KLRC1, KLRC2, KLRC3, KLRC4, KLRD1, KLRK1, L1CAM, LAG3, LBP, LDLR, LEPR, LGALS3, LIFR, LILRA5, LILRB1, LILRB2, LILRB4, LPAR1, LPAR2, LRP2, LRP4, LRP6, LRP8, LRPAP1, LRRC24, LRRC32, LRRTM1, LTF, LY6G6D, LY75, MBL2, MET
- MICA, MICB, MIF, MILR1, MOG, MPL, MPZL1, MR1, MRC1, MRGPRX1, MS4A1, MS4A2, MST1R, MYD88, MYH9, NCAM1, NCR2, NDP, NECTIN2, NEO1, NGFR, NLGN1, NLGN3, NOD2, NOTCH1, NOTCH2, NOTCH3, NOTCH4, NPTN, NRDC, NRROS, NRXN1, NTRK1, NTSR1, OSMR, P2RX1, P2RX7, P2RY1, P2RY12, P4HB, PCSK6, PCSK9, PDCD1, PDCD1LG2, PDGFA, PDGFB, PDGFC, PDGFRA, PDIA3, PECAM1
- PKD1, PKD1L3, PKD2L1, PKHD1, PLA2R1, PLAT, PLAU, PLAUR, PLVAP, PLXNB2, PLXNB3, PRLR, PRNP, PROCR, PSEN1, PTPRC, PTPRJ, PTPRK, PTPRT, PVR, PXDN, RALA, RAMP1, RAMP2, RAMP3, RC3H2, RGMA, ROBO1, ROBO2, ROBO4, ROR1, RSPO2, RTBDN, RTN4R, RTN4RL1, RTN4RL2, S1PR1, SCARB1, SCUBE1, SCUBE3, SDC1, SDC4, SELE, SEMA7A, SEPTIN2, SFRP1, SFRP4, SHH, SIGIRR, SIRPA
- SIRPB1, SLAMF1, SLAMF8, SLC1A1, SLC2A4, SLC39A6, SORL1, SORT1, SPN, SRPX, STX4, SULF1, SULF2, TACR1, TAS2R16, TEK, TF, TFRC, TGFA, TGFB1, TGFBR1, TGFBR2, TGFBR3, THBD, THBS1, THY1, TIGIT, TIRAP, TLN1, TLR2, TLR3, TLR4, TLR8, TMEM123, TNF, TNFRSF10A, TNFRSF10B, TNFRSF10C, TNFRSF10D, TNFRSF11A, TNFRSF12A, TNFRSF13C, TNFRSF14, TNFRSF18, TNFRSF1A, TNFRSF4, TNFRSF9, TNFSF18, TNFSF4, TPBG
- TREM1, TREML1, TREML2, TREML4, TRGC1, TRGC2, TRPV4, TSHR, TSPAN14, TSPAN15, TSPAN32, TSPEAR, TYRO3, TYROBP, ULBP1, ULBP2, UMOD, UNC5C, UNC5D, VASN, VEGFA, VTCN1, WIF1, WNT1, WNT3A, WNT4, WNT5A, WNT5B, WNT6, WNT7A, XCR1